# NR1H4
Organism: Homo sapiens
Identifier: Q96RI1
Protein name: Bile acid receptor

Regulation collected from pathway and interaction resources:
1. RXRA (Retinoic acid receptor RXR-alpha) activates NR1H4 [Cui2007, HINT, HPRD, KEGG, Lit-BM-17, SignaLink3, Wang; PMID 19883617, 29934308, 30275017, 37287811, 7760852, 10744760, 23331499]
2. PRKCA (Protein kinase C alpha type) activates NR1H4 [PhosphoSite, SIGNOR, iPTMnet; PMID 18755856, 27571290]
3. PRKCZ (Protein kinase C zeta type) activates NR1H4 [InnateDB, PhosphoSite, SIGNOR, iPTMnet; PMID 18668687]
4. SRC (Proto-oncogene tyrosine-protein kinase Src) acts on NR1H4 [PhosphoSite; PMID 29968724]
5. Signalling regulators without a cited paper, each acts on NR1H4: CYP11A1, CYP3A4, HSD17B6 [CellChatDB, CellPhoneDB]; EP300 [iPTMnet]
6. Signalling regulators without a cited paper, each activates NR1H4: MAPK1, SDC1 [Wang]; NR1H2 [Cui2007, Wang]
7. HNF1A (Hepatocyte nuclear factor 1-alpha) induces transcription of NR1H4 [ExTRI, HOCOMOCO, HTRI, HTRIdb, NTNU.Curated, DoRothEA confidence C; PMID 17507182, 22290433]
8. EP300 (Histone acetyltransferase p300) represses transcription of NR1H4 [TRRUST; PMID 18842595]
9. GLI1 (Transcription activator GLI1) represses transcription of NR1H4 [TFactS; PMID 19095649]
10. IRF6 (Interferon regulatory factor 6) induces transcription of NR1H4 [TRRUST, DoRothEA confidence D; PMID 12525500]
11. IRF7 (Interferon regulatory factor 7) induces transcription of NR1H4 [ExTRI, NTNU.Curated, TRRUST, DoRothEA confidence D; PMID 23372731]
12. NR0B1 (Nuclear receptor subfamily 0 group B member 1) represses transcription of NR1H4 [ARACNe-GTEx, ExTRI, TRRUST, DoRothEA confidence A; PMID 21856289]
13. STAT1 (Signal transducer and activator of transcription 1-alpha/beta) represses transcription of NR1H4 [DoRothEA-A, HTRI, HTRIdb, PAZAR, TRRUST, DoRothEA confidence A; PMID 19393742]
14. YY1 (Transcriptional repressor protein YY1) represses transcription of NR1H4 [Pavlidis2021; PMID 23348961]
15. hsa-miR-192* targets the mRNA of NR1H4 [miRTarBase; PMID 27079614]
16. hsa-miR-382-5p targets the mRNA of NR1H4 [miRTarBase; PMID 34712060]
17. hsa-miR-92a-3p targets the mRNA of NR1H4 [miRTarBase; PMID 25095974]
18. Small molecules without a cited paper, each acts on NR1H4: 31703, 448537, 460612, 6918992, 9935639 [CancerDrugsDB]
19. Phosphorylation at Tyr77 by SRC [PhosphoSite]
20. Phosphorylation at Ser135 by PRKCA [PhosphoSite]
21. Phosphorylation at Ser145 by PRKCA [PhosphoSite, SIGNOR; PMID 18755856]
22. Phosphorylation at Ser154 by PRKCA [PhosphoSite]
23. Phosphorylation at Ser164 by PRKCA [PhosphoSite, SIGNOR; PMID 18755856]
24. Phosphorylation at Thr442 by PRKCZ [PhosphoSite]
25. Binding partners, no direction known: NCOA1 [BioGRID, DIP, HINT, HPRD, IntAct, Lit-BM-17; PMID 11136553, 18391212, 14684751, 18621523, 19328688, 19586769, 20338915, 21134747, 21256005, 21269824, 21890356, 29204945, 30275017, 32050066, 35704802]; PPARGC1A [HINT, HPRD; PMID 14729567, 29204945]; RXRB [HINT, HuRI, IntAct, Wang; PMID 26871637, 33961781, 28514442, 32296183]; RXRG [HPRD, HuRI, Wang; PMID 15604093]

Intercellular roles and location: intracellular, receptor
SignaLink pathways: Nuclear hormone receptor